Mir466f-2 (MGI:MGI:3718534)
GO-CAM causal activity model. Organism: Mus musculus.

Annotated activities:
- Mir466f-2 acts causally upstream of or within cellular response to amino acid stimulus (occurs in liver) [direct assay: PMID 20548288]